Organism: Homo sapiens

Regulation collected from pathway and interaction resources:
- Binding partners, no direction known: ANXA9 [HPRD, SPIKE; PMID 16169070]; DYNLL1 [HPRD, SPIKE; PMID 16169070]; EIF3C [HPRD, SPIKE; PMID 16169070]; ERG28 [HPRD, SPIKE; PMID 16169070]; KAT5 [HPRD, SPIKE; PMID 16169070]; KCNA4 [HPRD, SPIKE; PMID 16169070]; LUC7L2 [HPRD, SPIKE; PMID 16169070]; PRKN [HPRD, SPIKE; PMID 16169070]; QTRT1 [HPRD, SPIKE; PMID 16169070]; SLC35F6 [HPRD, SPIKE; PMID 16169070]; UBR1 [HPRD, SPIKE; PMID 16169070]

Intercellular roles and location: intracellular, transmembrane, transmembrane predicted

Target: NDUFA4L2
Identifier: Q9NRX3
Protein name: Cytochrome c oxidase hypoxia associated subunit FA4L2